Reaction: premithramycin B lactone [side 1] + H(+) [side 2] + ADP [side 2] + phosphate [side 2] = premithramycin B lactone [side 2] + ATP [side 2] + H2O [side 2]
Mass and charge balanced. Transport between compartments.
Compounds:
- premithramycin B lactone (MNXM1372608; seedM:cpd24312), C53H72O25, charge 0, SMILES CO[C@@H]1C(O)=C(C(C)=O)OC(=O)[C@@]2(O[C@H]3C[C@@H](O[C@H]4C[C@@H](O[C@H]5C[C@](C)(O)[C@H](O)[C@@H](C)O5)[C@@H](O)[C@@H](C)O4)[C@@H](O)[C@@H](C)O3)C(=O)C3=C(C=C4C=C(O[C@H]5C[C@@H](O[C@H]6C[C@@H](O)[C@H](O)[C@@H](C)O6)[C@H](O)[C@@H](C)O5)C(C)=C(O)C4=C3O)C[C@@H]12
- H(+) (MNXM1; mnx:PROTON), H, charge 1, SMILES [H+]
- ADP (MNXM40333; chebi:456216), C10H12N5O10P2, charge -3, SMILES NC1=NC=NC2=C1N=CN2[C@@H]1O[C@H](COP(=O)([O-])OP(=O)([O-])[O-])[C@@H](O)[C@H]1O
- phosphate (MNXM9; chebi:43474), HO4P, charge -2, SMILES [H]OP(=O)([O-])[O-]
- ATP (MNXM3; chebi:30616), C10H12N5O13P3, charge -4, SMILES NC1=NC=NC2=C1N=CN2[C@@H]1O[C@H](COP(=O)([O-])OP(=O)([O-])OP(=O)([O-])[O-])[C@@H](O)[C@H]1O
- H2O (WATER; mnx:WATER), H2O, charge 0, SMILES [H]O[H]

The same reaction in each source database:
- ModelSEED: H2O [inside] + ATP [inside] + premithramycin B lactone [inside] = ADP [inside] + Phosphate [inside] + H+ [inside] + premithramycin B lactone [outside]

Names: xenobiotic-transporting ATPase; 3.6.3.44-RXN.ce.metaexp.CPD-14354_CPD-14354; ATP phosphohydrolase (steroid-exporting); ATP phosphohydrolase (xenobiotic-exporting); MDR protein; P-glycoprotein; PDR protein; multidrug-resistance protein; pleiotropic-drug-resistance protein; steroid-transporting ATPase
EC numbers: 3.6.3.44 (Transferred entry: 7.6.2.2)
Source identifiers: ModelSEED rxn18842
MetaNetX MNXR175144
